MNXR199572: steroid 22S-hydroxylase

Reaction: (22S)-22-hydroxycholestanol (MNXM1375938) + an oxidized flavin (MNXM729100) + H2O (WATER) = a reduced flavin (MNXM728238) + cholestanol (MNXM731143) + O2 (MNXM735438)
Not balanced or not checked.
EC numbers: 1.14.14.178 (steroid 22S-hydroxylase)

The same reaction in each source database:
- MetaCyc RXN-22834: cholestanol + a reduced [NADPH-hemoprotein reductase] + dioxygen => 6-deoxo-28-norcathasterone + an oxidized [NADPH-hemoprotein reductase] + H2O
